Cadmium
Cairina moschata, Comparative Toxicogenomics Database, MeSH D002104

Interactions in context:
- bisabolol inhibits the reaction [[Cadmium Chloride results in increased abundance of Cadmium] which results in increased expression of BAX mRNA] (PMID 36419731)
- [Cadmium Chloride results in increased abundance of Cadmium] which results in increased expression of BAX mRNA (PMID 36419731)
- bisabolol inhibits the reaction [[Cadmium Chloride results in increased abundance of Cadmium] which results in increased expression of BCL2 mRNA] (PMID 36419731)
- [Cadmium Chloride results in increased abundance of Cadmium] which results in decreased expression of BCL2 mRNA (PMID 36419731)
- bisabolol inhibits the reaction [[Cadmium Chloride results in increased abundance of Cadmium] which results in decreased activity of CAT protein] (PMID 36419731)
- bisabolol inhibits the reaction [[Cadmium Chloride results in increased abundance of Cadmium] which results in increased activity of GPT protein] (PMID 36419731)
- [Cadmium Chloride results in increased abundance of Cadmium] which results in increased activity of GPT protein (PMID 36419731)
- bisabolol inhibits the reaction [[Cadmium Chloride results in increased abundance of Cadmium] which results in increased expression of PTGS2 protein] (PMID 36419731)
- [Cadmium Chloride results in increased abundance of Cadmium] which results in increased expression of PTGS2 protein (PMID 36419731)
- bisabolol inhibits the reaction [[Cadmium Chloride results in increased abundance of Cadmium] which results in increased expression of TNF mRNA] (PMID 36419731)
- [Cadmium Chloride results in increased abundance of Cadmium] which results in increased expression of TNF mRNA (PMID 36419731)

Effects on cell and tissue processes:
- bisabolol inhibits the reaction [[[[Cadmium Chloride results in increased abundance of Cadmium] which results in increased detection of oxidative stress] which results in decreased catalase activity] which results in decreased activity of CAT protein], in Liver (PMID 36419731)
- [Cadmium Chloride results in increased abundance of Cadmium] which results in decreased catalase activity, in Liver (PMID 36419731)
- [[Cadmium Chloride results in increased abundance of Cadmium] which results in decreased catalase activity] which results in decreased activity of CAT protein, in Liver (PMID 36419731)
- [[Cadmium Chloride results in increased abundance of Cadmium] which results in increased detection of oxidative stress] which results in decreased catalase activity, in Liver (PMID 36419731)
- [[[Cadmium Chloride results in increased abundance of Cadmium] which results in increased detection of oxidative stress] which results in decreased catalase activity] which results in decreased activity of CAT protein, in Liver (PMID 36419731)
- bisabolol inhibits the reaction [[Cadmium Chloride results in increased abundance of Cadmium] which results in increased collagen fibril organization], in Liver (PMID 36419731)
- [Cadmium Chloride results in increased abundance of Cadmium] which results in increased collagen fibril organization, in Liver (PMID 36419731)
- bisabolol inhibits the reaction [[[Cadmium Chloride results in increased abundance of Cadmium] which results in increased detection of oxidative stress] which results in decreased abundance of Glutathione], in Liver (PMID 36419731)
- bisabolol inhibits the reaction [[[Cadmium Chloride results in increased abundance of Cadmium] which results in increased detection of oxidative stress] which results in decreased superoxide dismutase activity], in Liver (PMID 36419731)
- bisabolol inhibits the reaction [[[Cadmium Chloride results in increased abundance of Cadmium] which results in increased detection of oxidative stress] which results in increased abundance of Malondialdehyde], in Liver (PMID 36419731)
- [Cadmium Chloride results in increased abundance of Cadmium] which results in increased detection of oxidative stress, in Liver (PMID 36419731)
- [[Cadmium Chloride results in increased abundance of Cadmium] which results in increased detection of oxidative stress] which results in decreased abundance of Glutathione, in Liver (PMID 36419731)
- [[Cadmium Chloride results in increased abundance of Cadmium] which results in increased detection of oxidative stress] which results in decreased superoxide dismutase activity, in Liver (PMID 36419731)
- [[Cadmium Chloride results in increased abundance of Cadmium] which results in increased detection of oxidative stress] which results in increased abundance of Malondialdehyde, in Liver (PMID 36419731)
- bisabolol inhibits the reaction [[Cadmium Chloride results in increased abundance of Cadmium] which affects drinking behavior] (PMID 36419731)
- [Cadmium Chloride results in increased abundance of Cadmium] which affects drinking behavior (PMID 36419731)
- bisabolol inhibits the reaction [[[Cadmium Chloride results in increased abundance of Cadmium] which results in increased L-alanine:2-oxoglutarate aminotransferase activity] which results in increased activity of GPT protein], in Serum (PMID 36419731)
- [Cadmium Chloride results in increased abundance of Cadmium] which results in increased L-alanine:2-oxoglutarate aminotransferase activity, in Serum (PMID 36419731)
- [[Cadmium Chloride results in increased abundance of Cadmium] which results in increased L-alanine:2-oxoglutarate aminotransferase activity] which results in increased activity of GPT protein, in Serum (PMID 36419731)
- bisabolol inhibits the reaction [[Cadmium Chloride results in increased abundance of Cadmium] which results in decreased superoxide dismutase activity], in Liver (PMID 36419731)
- [Cadmium Chloride results in increased abundance of Cadmium] which results in decreased superoxide dismutase activity, in Liver (PMID 36419731)
- bisabolol inhibits the reaction [[Cadmium Chloride results in increased abundance of Cadmium] which affects walking behavior] (PMID 36419731)
- [Cadmium Chloride results in increased abundance of Cadmium] which affects walking behavior (PMID 36419731)
